inositol oxygenase
Rhea reaction RHEA:23696

Enzyme classification: EC 1.13.99.1, inositol oxygenase
Equation: myo-inositol + O2 = D-glucuronate + H2O + H(+)
Left side:
- myo-inositol: CHEBI:17268; formula C6H12O6, charge 0; SMILES O[C@H]1[C@H](O)[C@@H](O)[C@H](O)[C@@H](O)[C@H]1O
- O2 [dioxygen]: CHEBI:15379; formula O2, charge 0; SMILES O=O
Right side:
- D-glucuronate [D-glucopyranuronate]: CHEBI:58720; formula C6H9O7, charge -1; SMILES O=C([O-])[C@H]1OC(O)[C@H](O)[C@@H](O)[C@@H]1O
- H2O [water]: CHEBI:15377; formula H2O, charge 0; SMILES O
- H(+) [hydron]: CHEBI:15378; formula H, charge 1; SMILES [H+]
Reaction SMILES (left to right): O[C@H]1[C@H](O)[C@@H](O)[C@H](O)[C@@H](O)[C@H]1O.O=O>>O=C([O-])[C@H]1OC(O)[C@H](O)[C@@H](O)[C@@H]1O.[H]O[H].[H+]
Status: approved, chemically balanced.
Gene Ontology function: GO:0050113 inositol oxygenase activity
Cross-references: MetaCyc MYO-INOSITOL-OXYGENASE-RXN; Reactome R-HSA-5678327.3; KEGG R01184

Enzymes curated in Swiss-Prot (13 proteins, 10 organisms):
- Homo sapiens (Human): MIOX, Inositol oxygenase (Q9UGB7; experimental; PMID:18364358)
- Arabidopsis thaliana (Mouse-ear cress): MIOX2, Inositol oxygenase 2 (O82200; curator inference; PMID:15660207); MIOX4, Inositol oxygenase 4 (Q8H1S0; physiological direction left-to-right; curator inference; PMID:14976233); MIOX1, Inositol oxygenase 1 (Q8L799; physiological direction left-to-right; curator inference; PMID:15660207); MIOX5, Inositol oxygenase 5 (Q9FJU4; by similarity)
- Bos taurus (Bovine): MIOX, Inositol oxygenase (A7MBE4)
- Danio rerio (Zebrafish) (Brachydanio rerio): miox, Inositol oxygenase (Q4V8T0)
- Dictyostelium discoideum (Social amoeba): miox, Inositol oxygenase (Q54GH4)
- Mus musculus (Mouse): Miox, Inositol oxygenase (Q9QXN5)
- Oryza sativa subsp. japonica (Rice): Os06g0561000, Probable inositol oxygenase (Q5Z8T3)
- Pongo abelii (Sumatran orangutan) (Pongo pygmaeus abelii): MIOX, Inositol oxygenase (Q5REY9)
- Rattus norvegicus (Rat): Miox, Inositol oxygenase (Q9QXN4)
- Sus scrofa (Pig): MIOX, Inositol oxygenase (Q8WN98)

Literature: PMID:7236254, PMID:18364358, PMID:17012379
